Reaction: Beta 1 4 glycosidic 3 beta D mannuronic 2L guluronic acid [side 1] = Beta 1 4 glycosidic 3 beta D mannuronic 2L guluronic acid [side 2]
Mass and charge balanced. Transport between compartments.

The same reaction in each source database:
- BiGG: Beta 1 4 glycosidic  3  beta D mannuronic  2L guluronic acid [extracellular] = Beta 1 4 glycosidic  3  beta D mannuronic  2L guluronic acid [periplasm]
- BiGG: Beta 1 4 glycosidic  3  beta D mannuronic  2L guluronic acid [model boundary] = Beta 1 4 glycosidic  3  beta D mannuronic  2L guluronic acid [extracellular]

Names: Alginate secretion AlgE dependent; Beta 1 4 glycosidic 3 beta D mannuronic 2 L guluronic acid exchange

Source identifiers: BiGG ALGSex2, BiGG EX_prealg_MG_32_e
MetaNetX MNXR154578
